Relations of Homo sapiens DEPTOR in Comparative Toxicogenomics Database, through Pathway Commons
This database curates links between chemicals and genes. Its gene-to-gene pairs are inferred by rule, often only because both genes are linked to the same chemical, so the cited papers may not show a direct effect.

DEPTOR has its expression controlled by INS [PMID 28628672]; NOG [PMID 27188386]; PIK3CA [PMID 20453058]; PSEN1 [PMID 33096116]; TP73.
DEPTOR is affected by 17alpha-ethynylestradiol [PMID 17555576, 18936297, 20170705]; 17beta-estradiol [PMID 19167446, 19619570, 23019147, 25321415, 31614463, 33419253 and 2 more]; 17beta-hydroxy-5alpha-androstan-3-one [PMID 26558456]; 2,3,7,8-tetrachlorodibenzodioxine [PMID 19619570, 19933214, 20106945, 29704546, 32109520, 33387578 and 1 more]; 3,3',4,4',5-pentachlorobiphenyl [PMID 29947894]; 3-isobutyl-1-methyl-7H-xanthine [PMID 28628672]; 4,4'-sulfonyldiphenol [PMID 30951980, 34831106]; BKM120 [PMID 36139627]; CH-223191 [PMID 29704546]; Dasatinib [PMID 20579391]; Enterolactone [PMID 19167446]; N(alpha)-methyl-L-tryptophan [PMID 31054353]; Resveratrol [PMID 19167446, 19371625]; S-(1,2-dichlorovinyl)-L-cysteine [PMID 35811015]; Zinc deficiency [PMID 18356318]; aflatoxin B1 [PMID 19770486, 20106945, 21632981, 22100608, 27153756, 32234424]; all-trans-retinoic acid [PMID 33167477]; amiodarone [PMID 19774075]; amphotericin B [PMID 28534445]; aristolochic acid A [PMID 33212167]; belinostat [PMID 26272509, 27188386]; benzo[a]pyrene [PMID 20106945]; benzo[e]pyrene [PMID 30157460]; bicalutamide [PMID 26558456]; bilirubin IXalpha [PMID 20196124].
DEPTOR is affected by birabresib [PMID 35486664]; bisphenol A [PMID 20170705, 21786754, 23019147, 28628672, 29275510, 31601247 and 4 more]; bisphenol F [PMID 28628672, 30951980, 34831106]; cisplatin [PMID 27594783]; coumestrol [PMID 19167446]; crocidolite asbestos [PMID 25351596]; cyclosporin A [PMID 20106945, 25562108]; cytarabine [PMID 21198554]; deoxynivalenol [PMID 31863870, 35307453]; dexamethasone [PMID 22733784, 25047013, 28628672]; diethylstilbestrol [PMID 19371625]; dorsomorphin [PMID 27188386]; entinostat [PMID 26272509, 27188386]; formaldehyde [PMID 27664576]; fulvestrant [PMID 31601247]; genistein [PMID 23019147, 26865667]; hydroquinone [PMID 29221148]; indometacin [PMID 28628672]; lead(0) [PMID 28903495]; lipopolysaccharide [PMID 35811015]; menadione [PMID 20044591]; metformin [PMID 32589349]; methapyrilene [PMID 30157460]; methylmercury chloride [PMID 28001369]; nickel atom [PMID 24768652, 25583101].
DEPTOR is affected by ozone [PMID 28652203]; panobinostat [PMID 26272509, 27188386]; paraquat [PMID 35182771]; pioglitazone [PMID 32589349]; potassium chromate [PMID 22714537]; progesterone [PMID 23541542]; quercetin [PMID 21632981]; silicon dioxide [PMID 25351596, 25895662]; sirolimus [PMID 21245298]; sotorasib [PMID 36139627]; sulforaphane [PMID 26833863]; thapsigargin [PMID 22378314]; trametinib [PMID 36139627]; trichostatin A [PMID 24935251]; tunicamycin [PMID 22378314]; valproic acid [PMID 23179753, 24383497, 24935251, 26272509, 27188386, 28001369]; vorinostat [PMID 26272509, 27188386]; zearalenone [PMID 33419253, 36828454]; zoledronic acid [PMID 24714768].